Pathway figure: Transcript and metabolite changes in the nucleotide sugar pathway in rice infected by Pst
Paper: Coordinated transcriptomic and metabolomic responses in rice reveal lignin-based physical barriers as key mechanisms of nonhost resistance to rust fungi. Ce Zhang, et al. PLoS Genet. 2025 May;21(5). PMC12121910, F6

Caption: A schematic of the nucleotide sugar biosynthesis pathway showing the relative levels of specific metabolites in rice leaves infected with Puccinia striiformis f. sp. tritici (Pst) (blur bar) or mock-inoculated leaves (purple bar) at 48 and 120 hours post inoculation (hpi), and the relative transcription levels of selected genes at 24, 48, and 120 hpi. Metabolite peak intensities (n = 3, average ± SD) are depicted on the primary y axis. Asterisks indicate statistically significant differences compared to the mock controls using two-sided Student’s t-test. (*P < 0.05, **P < 0.01). The heatmap represents changes in transcript level of genes encoding enzymes involved in nucleotide sugar metabolism as log2(fold change) in comparison with the controls. Enzymes catalyze the biochemical reaction are indicated in white text in green box. Glc-6P, Glucose 6-phosphate; Glc-1P, Glucose-1-phosphate; UDP-GlcA, UDP-glucuronic acid; PGM, phosphoglucomutase; UGP, UDP-glucose pyrophosphorylases; UGT, UDP-glucosyl transferase; UGDH, UDP-glucose-6-dehydrogenase; UXS, UDP-glucuronic acid decarboxylase
